Model structure of the fast BR response pathway of Arabidopsis thaliana
Computational modeling and quantitative physiology reveal central parameters for brassinosteroid-regulated early cell physiological processes linked to elongation growth of the Arabidopsis root. Ruth Großeholz, et al. eLife. 2022;11:e73031. PMC9525061, F2

Compartments are indicated by grey boxes. Smaller molecules are indicated by circles, proteins by rectangles. Potential sites for protein modifications are indicated by the small circles on the boundaries of the rectangles. Reactions, including substrates and products, are indicated by the arrows, with the reaction numbers noted in the small box. Reactions, which are required for the model to return to the initial state, are drawn in grey. A bar at the bottom of the circle or rectangle indicates that this entity appears more than once in the scheme.

Text mining of the figure suggests these Homo sapiens genes: BAK1
